Reaction: NADH (MNXM10) + 9H-fluoren-9-one (MNXM1717) + H(+) (MNXM1) = 9H-fluoren-9-ol (MNXM1904) + NAD(+) (MNXM8)
Mass and charge balanced.

The same reaction in each source database:
- KEGG: Fluoren-9-ol + NAD+ <=> Fluoren-9-one + NADH + H+
- Rhea: 9H-fluoren-9-ol + NAD(+) = 9H-fluoren-9-one + NADH + H(+)
- ModelSEED: NAD + 9-Fluorenol = NADH + H+ + 9-Fluorenone

Names: R05349; fluoren-9-ol dehydrogenase
EC numbers: 1.1.1.256 (fluoren-9-ol dehydrogenase)
Source identifiers: KEGG R05349, Rhea 12216, ModelSEED rxn03651
MetaNetX MNXR109501
